RNF43 inhibits WNT5A-driven signaling and suppresses melanoma invasion and resistance to the targeted therapy
RNF43 inhibits WNT5A-driven signaling and suppresses melanoma invasion and resistance to the targeted therapy. Tomasz Radaszkiewicz, et al. eLife. 2021;10:e65759. PMC8550759, F8

Graphical summary. RNF43 is an inhibitor of the noncanonical WNT5A-induced pathway. RNF43 interacts with receptor complexes of the Wnt/PCP signaling and its enzymatic activity results in the reduced cells sensitivity to WNT5A (A). In melanoma, WNT5A promotes invasion and metastasis (B) as well as resistance to targeted therapies, including treatments with vemurafenib – inhibitor of commonly mutated BRAF kinase and cobimetinib-targeting activity of the MEK enzyme (C). RNF43 blocks melanoma-invasive properties via interference with the nonconical Wnt pathway, leading to the increased sensitivity to treatment (D).

Automatic matches of the figure's words to Homo sapiens gene names (unchecked): WNT5A, ROR2, ROR1, RNF43, BRAF
Automatic matches of the figure's words to Mus musculus gene names (unchecked): Wnt5a, Ror2, Ror1, Rnf43, Braf
